Reaction: diphosphate (MNXM11) + AMP (MNXM728294) + phosphatidylethanolamine dioctadecanoyl (MNXM733923) = octadecanoate (MNXM236) + 2-octadecanoyl-sn-glycero-3-phosphoethanolamine zwitterion (MNXM34811) + ATP (MNXM3)
Not balanced or not checked.
Compounds:
- diphosphate (MNXM11; chebi:33019), HO7P2, charge -3, SMILES [H]OP(=O)([O-])OP(=O)([O-])[O-]
- AMP (MNXM728294; chebi:456215), C10H12N5O7P, charge -2, SMILES NC1=NC=NC2=C1N=CN2[C@@H]1O[C@H](COP(=O)([O-])[O-])[C@@H](O)[C@H]1O
- phosphatidylethanolamine dioctadecanoyl (MNXM733923; seedM:cpd15533)
- octadecanoate (MNXM236; chebi:25629), C18H35O2, charge -1, SMILES CCCCCCCCCCCCCCCCCC(=O)[O-]
- 2-octadecanoyl-sn-glycero-3-phosphoethanolamine zwitterion (MNXM34811; chebi:133144), C23H48NO7P, charge 0, SMILES CCCCCCCCCCCCCCCCCC(=O)O[C@H](CO)COP(=O)([O-])OCC[NH3+]
- ATP (MNXM3; chebi:30616), C10H12N5O13P3, charge -4, SMILES NC1=NC=NC2=C1N=CN2[C@@H]1O[C@H](COP(=O)([O-])OP(=O)([O-])OP(=O)([O-])[O-])[C@@H](O)[C@H]1O

The same reaction in each source database:
- ModelSEED: ATP + ocdca + 2-Acyl-sn-glycero-3-phosphoethanolamine (n-C18:0) = PPi + AMP + H+ + phosphatidylethanolamine dioctadecanoyl

Names: 2-acyl-glycerophospho-ethanolamine acyltransferase (n-C18:0); 2AGPEAT180; acyl-[acyl-carrier-protein]--phospholipid O-acyltransferase
EC numbers: 2.3.1.40 (acyl-[acyl-carrier-protein]--phospholipid O-acyltransferase)
Source identifiers: ModelSEED rxn07951
MetaNetX MNXR152596
